phenylacetaldehyde
Mus musculus, Comparative Toxicogenomics Database, MeSH C013192

Effects on cell and tissue processes:
- [lipopolysaccharide, Escherichia coli O111 B4 affects acetaldehyde metabolic process] which results in increased abundance of phenylacetaldehyde, in Colon (PMID 38729284)
